Organism: Homo sapiens

Regulation collected from pathway and interaction resources:
1. Transcription factors without a cited paper, each induces transcription of [this gene product]: SPI1 [ARACNe-GTEx, PAZAR, TFactS, DoRothEA confidence D]

Intercellular roles and location: cell surface, extracellular, intracellular, plasma membrane, plasma membrane transmembrane, receptor, transmembrane

Target: FCGR1BP
Identifier: Q92637
Protein name: Putative high affinity immunoglobulin gamma Fc receptor IB